Target: triggering receptor expressed on myeloid cells 2
Class: protein
Family: Immunoglobulin like domain containing proteins
Genes: human TREM2; mouse Trem2; rat Trem2

Ligands:
- T2M-010 (agonist; pKd 6.1; human; PMID 41000669)
- TREM2 agonist 4i (agonist; pKd 4.7; human; PMID 40501642)
- TREM2 agonist C1 (agonist; pKd 4.2; human; PMID 40832531)
- VG-3927 (agonist; human; PMID 40832531)
- lifonebart (agonist, binding; pKd 10.3; human)
- lifonebart (agonist, binding; pKd 10.4; monkey)